Ortholog: atrial natriuretic peptide-converting enzyme
KEGG ortholog K09614
Symbol: CORIN
EC: 3.4.21.-

[Diseases]
Hypertrophic cardiomyopathy (H00292)
Preeclampsia/eclampsia (H02937)

[Functional classification]
KEGG Orthology (KO) > Brite Hierarchies > Protein families: metabolism > Peptidases and inhibitors
Peptidases and inhibitors > Serine peptidases > Family S1: chymotrypsin family

[Genes in model organisms]
Homo sapiens (human): CORIN
Mus musculus (house mouse): Corin
Drosophila melanogaster (fruit fly): Corin
Rattus norvegicus (rat): Corin
Danio rerio (zebrafish): corin

[References]
Yan W et al. Corin, a transmembrane cardiac serine protease, acts as a pro-atrial natriuretic peptide-converting enzyme. Proc Natl Acad Sci U S A 97:8525-9 (2000) PMID:10880574
Cui Y et al. Role of corin in trophoblast invasion and uterine spiral artery remodelling in pregnancy. Nature 484:246-50 (2012) PMID:22437503
Yan W et al. Corin, a mosaic transmembrane serine protease encoded by a novel cDNA from human heart. J Biol Chem 274:14926-35 (1999) PMID:10329693
